Organism: Homo sapiens

Regulation collected from pathway and interaction resources:
FOXP3 (Forkhead box protein P3) regulates transcription of [this gene product] [HTRIdb; PMID 20554955]
RUNX2 (Runt-related transcription factor 2) induces transcription of [this gene product] [ExTRI, GEREDB, NTNU.Curated, ReMap, DoRothEA confidence D; PMID 19259985]
USF1 (Upstream stimulatory factor 1) induces transcription of [this gene product] [TRRUST, DoRothEA confidence D; PMID 22037484]
Binding partners, no direction known: [this gene product] [HINT, HPRD; PMID 10639137, 10679296]; EXT2 [BioGRID, HINT, HPRD, IntAct, SPIKE; PMID 10679296, 33961781, 35137078, 36402845, 36593275, 10639137, 16189514]; TRAP1 [HPRD, Lit-BM-17; PMID 10545594]

Intercellular roles and location: intracellular, transmembrane, transmembrane predicted

Target: EXT1
Identifier: Q16394
Protein name: Exostosin-1